Automatic matches of the figure's words to Homo sapiens gene names (unchecked): MARCO, TLR4, IL1B

Caption: Selected roles for cholesterol, oxysterols, and oxPLs in the macrophage innate immune response are depicted. IFN-β induced by virus or LPS feeds back through autocrine/paracrine signaling, upregulating Ch25h and also inhibiting the cholesterol (CHOL) synthesis pathway. 25HC, the product of Ch25h, exerts several effects, inhibiting viral fusion and proliferation, inhibiting inflammasome-dependent IL-1β production, but also augmenting induction of select proinflammatory genes, such as IL-6. IFN-β-dependent inhibition of cholesterol biosynthesis augments antiviral defense by enhancing stimulator of Ifn genes–dependent IFN-β induction and also possibly by depleting lipid rafts, through which several viruses bud from host cells. OxPL induced in the inflamed lung and not cleared by scavenger receptors such as macrophage receptor with collagenous structure may induce TLR4-dependent proinflammatory cytokines via the adaptor protein TIR-domain–containing adaptor-inducing IFN-β (Trif), aggravating lung injury. Ifnar, Ifnα/β receptor.
Paper: Role for phospholipid acyl chains and cholesterol in pulmonary infections and inflammation. Saame Raza Shaikh, et al. J Leukoc Biol. 2016 Nov;100(5):985-997. PMC5069085, F1
Pathway figure: Integration of lipid homeostasis into the macrophage host defense response
